Ranbp17 (MGI:MGI:1929706)
Organism: Mus musculus
Type: Gene Ontology causal activity model

Annotated activities:
- Ranbp17 acts causally upstream of or within nucleocytoplasmic transport [author statement supported by traceable reference: PMID 11071879]
- Ranbp17 has small GTPase binding [author statement supported by traceable reference: PMID 11071879]